Complex: DCT-TYR complex
Species: Homo sapiens
Database: CORUM
Description: Experimental evidence demonstrates that shorter wavelengths of visible light directly influence melanocytes through the activation of a specific photoreceptor, OPN3. OPN3-mediated melanogenesis is calcium-dependent, triggering the activation of protein kinases and ultimately enhancing the expression of melanogenic enzymes, including tyrosinase (TYR) and dopachrome tautomerase (DCT). Blue light further promotes the assembly of a protein complex comprising TYR and DCT, resulting in sustained tyrosinase activity.
Functions: tyrosinase activity; response to blue light; melanin biosynthetic process
Cell line: normal human melanocyte
Purification: western blot
Reference: PMID 28842328

Subunits (2):
- TYR (tyrosinase): Tyrosinase
- DCT (dopachrome tautomerase): L-dopachrome tautomerase
